GDP-alpha-D-mannose + H2O = alpha-D-mannose 1-phosphate + GMP + 2 H(+)
Rhea reaction RHEA:27978

Left side:
- GDP-alpha-D-mannose [GDP-α-D-mannose(2−)]: CHEBI:57527; formula C16H23N5O16P2, charge -2; SMILES Nc1nc2c(ncn2[C@@H]2O[C@H](COP(=O)([O-])OP(=O)([O-])O[C@H]3O[C@H](CO)[C@@H](O)[C@H](O)[C@@H]3O)[C@@H](O)[C@H]2O)c(=O)[nH]1
- H2O [water]: CHEBI:15377; formula H2O, charge 0; SMILES O
Right side:
- alpha-D-mannose 1-phosphate [α-D-mannose 1-phosphate(2−)]: CHEBI:58409; formula C6H11O9P, charge -2; SMILES O=P([O-])([O-])O[C@H]1O[C@H](CO)[C@@H](O)[C@H](O)[C@@H]1O
- GMP [guanosine 5'-monophosphate(2−)]: CHEBI:58115; formula C10H12N5O8P, charge -2; SMILES Nc1nc2c(ncn2[C@@H]2O[C@H](COP(=O)([O-])[O-])[C@@H](O)[C@H]2O)c(=O)[nH]1
- 2 x H(+) [hydron]: CHEBI:15378; formula H, charge 1; SMILES [H+]
Reaction SMILES (left to right): NC1=NC2=C(N=CN2[C@@H]2O[C@H](COP(=O)([O-])OP(=O)([O-])O[C@H]3O[C@H](CO)[C@@H](O)[C@H](O)[C@@H]3O)[C@@H](O)[C@H]2O)C(=O)N1.[H]O[H]>>O=P([O-])([O-])O[C@H]1O[C@H](CO)[C@@H](O)[C@H](O)[C@@H]1O.NC1=NC2=C(N=CN2[C@@H]2O[C@H](COP(=O)([O-])[O-])[C@@H](O)[C@H]2O)C(=O)N1.[H+].[H+]
Status: approved, chemically balanced.
Cross-references: KEGG R00881; EcoCyc RXN0-5108; MetaCyc RXN0-5108

Enzymes curated in Swiss-Prot (35 proteins, 35 organisms):
- Escherichia coli (strain K12): nudK, GDP-mannose pyrophosphatase (P37128; experimental; PMID:16766526, PMID:21638333)
- Citrobacter koseri (strain ATCC BAA-895 / CDC 4225-83 / SGSC4696): nudK, GDP-mannose pyrophosphatase (A8ADC6; by similarity)
- Cronobacter sakazakii (strain ATCC BAA-894) (Enterobacter sakazakii): nudK, GDP-mannose pyrophosphatase (A7ML00; by similarity)
- Enterobacter sp. (strain 638): nudK, GDP-mannose pyrophosphatase (A4WD46; by similarity)
- Escherichia coli (strain ATCC 8739 / DSM 1576 / NBRC 3972 / NCIMB 8545 / WDCM 00012 / Crooks): nudK, GDP-mannose pyrophosphatase (B1IWJ3; by similarity)
- Escherichia coli (strain K12 / DH10B): nudK, GDP-mannose pyrophosphatase (B1XAD8; by similarity)
- Escherichia coli (strain SMS-3-5 / SECEC): nudK, GDP-mannose pyrophosphatase (B1LNB6; by similarity)
- Escherichia coli (strain UTI89 / UPEC): nudK, GDP-mannose pyrophosphatase (Q1R8R1; by similarity)
- Escherichia coli O139:H28 (strain E24377A / ETEC): nudK, GDP-mannose pyrophosphatase (A7ZPR0; by similarity)
- Escherichia coli O157:H7: nudK, GDP-mannose pyrophosphatase (Q8XBE7; by similarity)
- Escherichia coli O1:K1 / APEC: nudK, GDP-mannose pyrophosphatase (A1ADX2; by similarity)
- Escherichia coli O6:H1 (strain CFT073 / ATCC 700928 / UPEC): nudK, GDP-mannose pyrophosphatase (Q8FF87; by similarity)
- Escherichia coli O6:K15:H31 (strain 536 / UPEC): nudK, GDP-mannose pyrophosphatase (Q0TF11; by similarity)
- Escherichia coli O9:H4 (strain HS): nudK, GDP-mannose pyrophosphatase (A8A2V7; by similarity)
- Klebsiella pneumoniae subsp. pneumoniae (strain ATCC 700721 / MGH 78578): nudK, GDP-mannose pyrophosphatase (A6TC90; by similarity)
- Pectobacterium atrosepticum (strain SCRI 1043 / ATCC BAA-672) (Erwinia carotovora subsp. atroseptica): nudK, GDP-mannose pyrophosphatase (Q6D8X4; by similarity)
- Salmonella arizonae (strain ATCC BAA-731 / CDC346-86 / RSK2980): nudK, GDP-mannose pyrophosphatase (A9MHR4; by similarity)
- Salmonella choleraesuis (strain SC-B67): nudK, GDP-mannose pyrophosphatase (Q57LN3; by similarity)
- Salmonella paratyphi A (strain ATCC 9150 / SARB42): nudK, GDP-mannose pyrophosphatase (Q5PCQ1; by similarity)
- Salmonella paratyphi B (strain ATCC BAA-1250 / SPB7): nudK, GDP-mannose pyrophosphatase (A9N308; by similarity)
- Salmonella typhi: nudK, GDP-mannose pyrophosphatase (Q8XG64; by similarity)
- Salmonella typhimurium (strain LT2 / SGSC1412 / ATCC 700720): nudK, GDP-mannose pyrophosphatase (Q7CQ25; by similarity)
- Serratia proteamaculans (strain 568): nudK, GDP-mannose pyrophosphatase (A8GHJ1; by similarity)
- Shigella boydii serotype 4 (strain Sb227): nudK, GDP-mannose pyrophosphatase (Q31Y24; by similarity)
- Shigella dysenteriae serotype 1 (strain Sd197): nudK, GDP-mannose pyrophosphatase (Q32DA4; by similarity)
- Shigella flexneri: nudK, GDP-mannose pyrophosphatase (Q83K58; by similarity)
- Shigella flexneri serotype 5b (strain 8401): nudK, GDP-mannose pyrophosphatase (Q0T250; by similarity)
- Shigella sonnei (strain Ss046): nudK, GDP-mannose pyrophosphatase (Q3YZ86; by similarity)
- Yersinia enterocolitica serotype O:8 / biotype 1B (strain NCTC 13174 / 8081): nudK, GDP-mannose pyrophosphatase (A1JL31; by similarity)
- Yersinia pestis: nudK, GDP-mannose pyrophosphatase (Q74SF4; by similarity)
- Yersinia pestis (strain Pestoides F): nudK, GDP-mannose pyrophosphatase (A4TMK5; by similarity)
- Yersinia pestis bv. Antiqua (strain Nepal516): nudK, GDP-mannose pyrophosphatase (Q1CK00; by similarity)
- Yersinia pseudotuberculosis serotype I (strain IP32953): nudK, GDP-mannose pyrophosphatase (Q668I3; by similarity)
- Yersinia pseudotuberculosis serotype O:1b (strain IP 31758): nudK, GDP-mannose pyrophosphatase (A7FG78; by similarity)
- Yersinia pseudotuberculosis serotype O:3 (strain YPIII): nudK, GDP-mannose pyrophosphatase (B1JSJ3; by similarity)

Literature: PMID:16766526, PMID:21638333
